Pathway: L-alanine biosynthesis
Organism: Escherichia coli O6:H1 (strain CFT073 / ATCC 700928 / UPEC)

Class: Amino-acid biosynthesis

Member: Glutamate-pyruvate aminotransferase AlaA, gene alaA (c2831), UniProt P0A960, EC 2.6.1.2
  pyruvate + L-glutamate => L-alanine + 2-oxoglutarate [RHEA:19453]
  Cofactors: pyridoxal 5'-phosphate
  Location: Cytoplasm
  Function: Involved in the biosynthesis of alanine. Catalyzes the transamination of pyruvate by glutamate, leading to the formation of L-alanine and 2-oxoglutarate. Is also able to catalyze the reverse reaction.
  Evidence for the pathway: by similarity
